Amine and polyamine metabolism: steps and enzymes across species

Class: Amine and polyamine metabolism. Curated in 3 organisms.

Members:
- Acetylpolyamine amidohydrolase 1 (EC 3.5.1.-, 3.5.1.62), 1 protein: N-acetylputrescine + H2O = putrescine + acetate; N-acetylcadaverine + H2O = cadaverine + acetate; N(1)-acetylspermine + H2O = spermine + acetate; N(1)-acetylspermidine + H2O = spermidine + acetate
- Acetylpolyamine amidohydrolase 2 (EC 3.5.1.-, 3.5.1.62), 1 protein: N-acetylputrescine + H2O = putrescine + acetate; N-acetylcadaverine + H2O = cadaverine + acetate
- Acetylpolyamine amidohydrolase (EC 3.5.1.-, 3.5.1.62), 1 protein: N-acetylputrescine + H2O = putrescine + acetate; N-acetylcadaverine + H2O = cadaverine + acetate
- Acetylpolyamine amidohydrolase (EC 3.5.1.-, 3.5.1.62, 3.5.1.48), 1 protein: N-acetylputrescine + H2O = putrescine + acetate; N-acetylcadaverine + H2O = cadaverine + acetate; N(1)-acetylspermine + H2O = spermine + acetate; N(1)-acetylspermidine + H2O = spermidine + acetate; N(8)-acetylspermidine + H2O = spermidine + acetate
